Kinetic measurements of one enzymatic reaction
Homo sapiens: sphinganine-1-phosphate aldolase (EC 4.1.2.27), SGPL1 (O95470). Source: Orally active 7-substituted (4-benzylphthalazin-1-yl)-2-methylpiperazin-1-yl]nicotinonitriles as active-site inhibitors of sphingosine 1-phosphate lyase for the treatment of multiple sclerosis (PMID 24809814).
  - reverse direction; cofactor Pyridoxal phosphate
  - reverse direction; inhibited by 6-[(R)-4-(4-Benzylphthalazin-1-yl)-2-methylpiperazin-1-yl]nicotinonitrile; cofactor Pyridoxal phosphate
  - reverse direction; inhibited by (R)-6-(4-(4-Benzylphthalazin-1-yl)-2-methylpiperazin-1-yl)-nicotinic acid ethyl ester; cofactor Pyridoxal phosphate
  - reverse direction; inhibited by (R)-1-Benzyl-4-(3-methyl-4-(5-(trifluoromethyl)pyridin-2-yl)-piperazin-1-yl)phthalazine; cofactor Pyridoxal phosphate
  - reverse direction; inhibited by (R)-1-Benzyl-4-(3-methyl-4-(5-nitropyridin-2-yl)piperazin-1-yl)-phthalazine; cofactor Pyridoxal phosphate
  - reverse direction; inhibited by (R)-6-(4-(4-Benzylphthalazin-1-yl)-2-ethylpiperazin-1-yl)nicotinonitrile; cofactor Pyridoxal phosphate
  - reverse direction; inhibited by (R)-6-(4-(4-Benzylphthalazin-1-yl)-2-isopropylpiperazin-1-yl)-nicotinonitrile; cofactor Pyridoxal phosphate
  - reverse direction; inhibited by (R)-6-(2-Methyl-4-(4-phenethylphthalazin-1-yl)piperazin-1-yl)nicotinonitrile; cofactor Pyridoxal phosphate
  - reverse direction; inhibited by (R)-6-(4-(4-Benzyl-6-chlorophthalazin-1-yl)-2-methylpiperazin-1-yl)nicotinonitrile; cofactor Pyridoxal phosphate
  - reverse direction; inhibited by (R)-6-(4-(4-Benzyl-7-chlorophthalazin-1-yl)-2-methylpiperazin-1-yl)nicotinonitrile; cofactor Pyridoxal phosphate
  - reverse direction; inhibited by (R)-6-(4-(4-Benzyl-6-(trifluoromethyl)phthalazin-1-yl)-2-methylpiperazin-1-yl)nicotinonitrile; cofactor Pyridoxal phosphate
  - reverse direction; inhibited by (R)-6-(4-(4-Benzyl-7-(trifluoromethyl)phthalazin-1-yl)-2-methylpiperazin-1-yl)-nicotinonitrile; cofactor Pyridoxal phosphate
  - reverse direction; inhibited by (R)-4-Benzyl-1-(4-(5-cyanopyridin-2-yl)-3-methylpiperazin-1-yl)phthalazine-6-carbonitrile; cofactor Pyridoxal phosphate
  - reverse direction; inhibited by (R)-1-Benzyl-4-(4-(5-cyanopyridin-2-yl)-3-methylpiperazin-1-yl)phthalazine-6-carbonitrile; cofactor Pyridoxal phosphate
  - reverse direction; inhibited by Fingolimod; cofactor Pyridoxal phosphate
  values for mutant N-terminal truncated (delta1-61), 22.0 °C: Km(Sphingosine 1-phosphate) 5.2e-06 M

Reaction: Ethanolamine phosphate + Hexadecenal <-> Sphingosine 1-phosphate (SABIO-RK)